Pathway figure: Mesoporous Bioactive Glasses in Cancer Diagnosis and Therapy: Stimuli‐Responsive, Toxicity, Immunogenicity, and Clinical Translation
Paper: Mesoporous Bioactive Glasses in Cancer Diagnosis and Therapy: Stimuli‐Responsive, Toxicity, Immunogenicity, and Clinical Translation. Esmaeel Sharifi, et al. Adv Sci (Weinh). 2022 Jan;9(2):2102678. PMC8805580, F20
Candidate Mus musculus genes, from OCR of the figure and alias matching: Casr, Stat3, ag

Caption: Schematic illustration of some possible effects of ion‐incorporated MBGs for cancer therapy. Apoptosis can be induced by triggering mitochondrial damage and upregulating proapoptotic factors such as caspases. Furthermore, DNA damage and molecular pathways involved in cancer proliferation such as Akt, MAPK, and STAT3 can be modulated. As a major mechanism involved in cancer metastasis, angiogenesis of cancer cells can be regulated by MBGs by affecting HIF signaling pathway. Abbreviations: MBG, mesoporous bioactive glass; HIF, hypoxia‐inducible factor; TRP, transient receptor potential; CaSR, calcium‐sensing receptor; Cyt C, cytochrome C; STAT3, signal transducer and activator of transcription 3; Akt, protein kinase B; MAPK, mitogen‐activated protein kinase; DOX, doxorubicin.
